Pathway figure: Model Genetic Pathways
Paper: Dissection of Genetic Pathways in C. elegans. Zheng Wang, et al. Methods Cell Biol. ;106:113-157. PMC4116751, Figure 1
Candidate Homo sapiens genes, from OCR of the figure and alias matching: EGF, EGFR, SLI1, GRB2, KSR1, MED23

Caption: The ligand, its receptor, and core signal transducers are indicated. LIN-3 encodes the worm epidermal growth factor (EGF) ligand and is secreted from the gonadal anchor cell. It binds to its receptor LET-23 on the vulval precursor cells which then dimerizes and undergoes autophosphorylation (; ). SEM-5, an adaptor protein, binds phosphorylated LET-23 () and recruits SOS-1 (), a guanine nucleotide exchange factor (GEF) that activates LET-60, a Ras GTPase. KSR-1, a putative scaffold protein, is required for robust activation of LET-60 downstream signaling (; ). LET-60 activates a mitogen-activated protein kinase (MAPK) cascade, including LIN-45 (Raf), MEK-2 (MAPK kinase) and MPK-1 (MAPK) (; ; ; ; ; ; ). Activated MPK-1 inhibits LIN-1, a transcription factor forming a complex with LIN-31. Upon LIN-1 inhibition, LIN-31 is released to promote the acquisition of vulval cell fates (). MPK-1 also indirectly activates SUR-2, a mediator protein that positively regulates vulval cell fate (). EOR-1, a putative transcription factor related to the human oncogene PLZF (), and EOR-2, a novel protein (), act downstream or in parallel to MPK-1 and function redundantly with LIN-1 to regulate transcription of target genes (; ). LET-23 signaling is also regulated by several negative regulators, include ARK-1 (Ack) (), SLI-1 (c-Cbl), which targets activated LET-23 for internalization and degradation (; ), UNC-101 and APM-1, which encode medium chains of the AP-1 adaptin and promote LET-23 endocytotic recycling (; ), and GAP-1, which stimulates LET-60 GTP hydrolysis (). More details about this pathway can be found elsewhere (). The mammalian homologs of these genes are indicated in parentheses.
